Curated chemical-gene interactions, Comparative Toxicogenomics Database
Organism: Mus musculus

Interactions in context:
- [Dexamethasone co-treated with 1-Methyl-3-isobutylxanthine co-treated with INS protein co-treated with the compound] results in increased expression of SLC2A4 protein (PMID 26164185)
- the compound inhibits the reaction [[Dexamethasone co-treated with 1-Methyl-3-isobutylxanthine co-treated with INS protein] results in decreased phosphorylation of PRKAA1 protein] (PMID 26164185)
- the compound inhibits the reaction [[Dexamethasone co-treated with 1-Methyl-3-isobutylxanthine co-treated with INS protein] results in decreased phosphorylation of PRKAA2 protein] (PMID 26164185)
- the compound promotes the reaction [INS1 protein results in increased metabolism of Glucose] (PMID 24577311)

Effects on cell and tissue processes:
- the compound inhibits the reaction [[Dexamethasone co-treated with 1-Methyl-3-isobutylxanthine co-treated with INS protein] results in increased lipid droplet formation], in 3T3-L1 Cells (PMID 26164185)
- [the compound co-treated with Dexamethasone co-treated with 1-Methyl-3-isobutylxanthine co-treated with INS protein] results in increased positive regulation of triglyceride biosynthetic process, in 3T3-L1 Cells (PMID 26164185)
- the compound inhibits the reaction [[Dexamethasone co-treated with 1-Methyl-3-isobutylxanthine co-treated with INS protein] results in increased positive regulation of triglyceride biosynthetic process], in 3T3-L1 Cells (PMID 26164185)
- the compound inhibits the reaction [[Dexamethasone co-treated with 1-Methyl-3-isobutylxanthine co-treated with INS protein] affects regulation of glucose metabolic process], in 3T3-L1 Cells (PMID 26164185)
- the compound inhibits the reaction [[Dexamethasone co-treated with 1-Methyl-3-isobutylxanthine co-treated with INS protein] affects regulation of lipid metabolic process], in 3T3-L1 Cells (PMID 26164185)

Compound: pronuciferine (MeSH C514305)
